# RFX3
Organism: Homo sapiens
Identifier: P48380
Protein name: Transcription factor RFX3

Regulation collected from pathway and interaction resources:
- AR (Androgen receptor) regulates transcription of RFX3 [HTRIdb; PMID 20610535]
- FOXP3 (Forkhead box protein P3) regulates transcription of RFX3 [HTRIdb; PMID 20554955]
- TP73 (Tumor protein p73) regulates transcription of RFX3 [HTRIdb; PMID 21245298]
- Binding partners, no direction known: FHL2 [HINT, HuRI, IntAct; PMID 33961781, 21516116, 25416956, 29892012, 31515488, 32296183]; RFX4 [HPRD, SPIKE; PMID 11682486, 16189514]; RFX6 [HPRD, SPIKE; PMID 16189514]; TRAF2 [HPRD, HuRI, IntAct, SPIKE; PMID 16189514, 29892012, 32296183, 16713569]

Intercellular roles and location: ecm, intracellular